iECH74115_1262: Biomass and maintenance functions
Organism: Escherichia coli O157:H7 str. EC4115
4 reactions and 2 genes.

1. E. coli biomass objective function (iJO1366) - WT - with 53.95 GAM estimate (BIOMASS_Ec_iJO1366_WT_53p95M)
   0.000223 10-Formyltetrahydrofolate [cytosol] + 0.000223 2-Demethylmenaquinol 8 [cytosol] + 2.5e-05 [2Fe-2S] iron-sulfur cluster [cytosol] + 0.000248 [4Fe-4S] iron-sulfur cluster [cytosol] + 0.000223 5-Methyltetrahydrofolate [cytosol] + 0.000279 Acetyl-CoA [cytosol] + 0.000223 Adenosylcobalamin [cytosol] + 0.499149 L-Alanine [cytosol] + 0.000223 S-Adenosyl-L-methionine [cytosol] + 0.28742 L-Arginine [cytosol] + 0.234232 L-Asparagine [cytosol] + 0.234232 L-Aspartate [cytosol] + 54.12 ATP [cytosol] + 0.000116 Bis-molybdopterin guanine dinucleotide [cytosol] + 2e-06 Biotin [cytosol] + 0.004952 Calcium [cytosol] + 0.000223 Chorismate [cytosol] + 0.004952 Chloride [cytosol] + 0.002944 Cardiolipin (tetrahexadecanoyl, n-C16:0) [periplasm] + 0.00229 Cardiolipin (tetrahexadec-9-enoyl, n-C16:1) [periplasm] + 0.00118 Cardiolipin (tetraoctadec-11-enoyl, n-C18:1) [periplasm] + 0.000168 CoA [cytosol] + 2.4e-05 Co2+ [cytosol] + 0.008151 Core oligosaccharide lipid A [extracellular space] + 0.129799 CTP [cytosol] + 0.000674 Copper [cytosol] + 0.088988 L-Cysteine [cytosol] + 0.024805 DATP [cytosol] + 0.025612 DCTP [cytosol] + 0.025612 DGTP [cytosol] + 0.024805 DTTP [cytosol] + 0.000223 Enterochelin [cytosol] + 0.000223 FAD [cytosol] + 0.006388 Fe2+ [cytosol] + 0.007428 Iron (Fe3+) [cytosol] + 0.255712 L-Glutamine [cytosol] + 0.255712 L-Glutamate [cytosol] + 0.595297 Glycine [cytosol] + 0.154187 Glycogen [cytosol] + 0.000223 Reduced glutathione [cytosol] + 0.209121 GTP [cytosol] + 48.7529 H2O [cytosol] + 0.000223 Heme O [cytosol] + 0.092056 L-Histidine [cytosol] + 0.282306 L-Isoleucine [cytosol] + 0.18569 Potassium [cytosol] + 0.437778 L-Leucine [cytosol] + 3e-06 Lipoate (protein bound) [cytosol] + 0.333448 L-Lysine [cytosol] + 3.1e-05 Malonyl CoA [cytosol] + 0.149336 L-Methionine [cytosol] + 0.008253 Magnesium [cytosol] + 0.000223 5,10-Methylenetetrahydrofolate [cytosol] + 0.000658 Manganese [cytosol] + 7e-06 Molybdate [cytosol] + 7e-06 Molybdopterin cytosine dinucleotide [cytosol] + 7e-06 Molybdopterin guanine dinucleotide [cytosol] + 0.000223 Menaquinol 8 [cytosol] + 0.001345 Two linked disacharide tripeptide murein units (uncrosslinked, middle of chain) [periplasm] + 0.000605 Two disacharide linked murein units, tripeptide crosslinked tetrapeptide (A2pm->D-ala) (middle of chain) [periplasm] + 0.005381 Two linked disacharide tetrapeptide murein units (uncrosslinked, middle of chain) [periplasm] + 0.005448 Two disacharide linked murein units, tetrapeptide corsslinked tetrapeptide (A2pm->D-ala) (middle of chain) [periplasm] + 0.000673 Three disacharide linked murein units (tetrapeptide crosslinked tetrapeptide (A2pm->D-ala) & tetrapeptide corsslinked tetrapeptide (A2pm->D-ala)) (middle of chain) [periplasm] + 0.001787 NAD+ [cytosol] + 4.5e-05 NADH [cytosol] + 0.000112 NADP+ [cytosol] + 0.000335 NADPH [cytosol] + 0.012379 Ammonium [cytosol] + 0.000307 Nickel [cytosol] + 0.012366 Phosphatidylethanolamine (dihexadecanoyl, n-C16:0) [cytosol] + 0.031798 Phosphatidylethanolamine (dihexadecanoyl, n-C16:0) [periplasm] + 0.009618 Phosphatidylethanolamine (dihexadec-9enoyl, n-C16:1) [cytosol] + 0.024732 Phosphatidylethanolamine (dihexadec-9enoyl, n-C16:1) [periplasm] + 0.004957 Phosphatidylethanolamine (dioctadec-11-enoyl, n-C18:1) [cytosol] + 0.012747 Phosphatidylethanolamine (dioctadec-11-enoyl, n-C18:1) [periplasm] + 0.005707 Phosphatidylglycerol (dihexadecanoyl, n-C16:0) [cytosol] + 0.004892 Phosphatidylglycerol (dihexadecanoyl, n-C16:0) [periplasm] + 0.004439 Phosphatidylglycerol (dihexadec-9-enoyl, n-C16:1) [cytosol] + 0.003805 Phosphatidylglycerol (dihexadec-9-enoyl, n-C16:1) [periplasm] + 0.002288 Phosphatidylglycerol (dioctadec-11-enoyl, n-C18:1) [cytosol] + 0.001961 Phosphatidylglycerol (dioctadec-11-enoyl, n-C18:1) [periplasm] + 0.180021 L-Phenylalanine [cytosol] + 0.000223 Protoheme [cytosol] + 0.214798 L-Proline [cytosol] + 0.03327 Putrescine [cytosol] + 0.000223 Pyridoxal 5'-phosphate [cytosol] + 0.000223 Ubiquinol-8 [cytosol] + 0.000223 Riboflavin [cytosol] + 0.209684 L-Serine [cytosol] + 0.000223 Siroheme [cytosol] + 0.004126 Sulfate [cytosol] + 0.006744 Spermidine [cytosol] + 9.8e-05 Succinyl-CoA [cytosol] + 0.000223 5,6,7,8-Tetrahydrofolate [cytosol] + 0.000223 Thiamine diphosphate [cytosol] + 0.246506 L-Threonine [cytosol] + 0.055234 L-Tryptophan [cytosol] + 0.133993 L-Tyrosine [cytosol] + 5.5e-05 Undecaprenyl diphosphate [cytosol] + 0.140101 UTP [cytosol] + 0.411184 L-Valine [cytosol] + 0.000324 Zinc [cytosol] -> 53.95 ADP [cytosol] + 53.95 H+ [cytosol] + 53.9459 Phosphate [cytosol] + 0.749831 Diphosphate [cytosol]

2. E. coli biomass objective function (iJO1366) - core - with 53.95 GAM estimate (BIOMASS_Ec_iJO1366_core_53p95M)
   0.000223 10-Formyltetrahydrofolate [cytosol] + 2.6e-05 [2Fe-2S] iron-sulfur cluster [cytosol] + 0.000223 2-Octaprenyl-6-hydroxyphenol [cytosol] + 0.00026 [4Fe-4S] iron-sulfur cluster [cytosol] + 0.513689 L-Alanine [cytosol] + 0.000223 S-Adenosyl-L-methionine [cytosol] + 0.295792 L-Arginine [cytosol] + 0.241055 L-Asparagine [cytosol] + 0.241055 L-Aspartate [cytosol] + 54.1248 ATP [cytosol] + 0.000122 Bis-molybdopterin guanine dinucleotide [cytosol] + 2e-06 Biotin [cytosol] + 0.005205 Calcium [cytosol] + 0.005205 Chloride [cytosol] + 0.000576 CoA [cytosol] + 2.5e-05 Co2+ [cytosol] + 0.133508 CTP [cytosol] + 0.000709 Copper [cytosol] + 0.09158 L-Cysteine [cytosol] + 0.026166 DATP [cytosol] + 0.027017 DCTP [cytosol] + 0.027017 DGTP [cytosol] + 0.026166 DTTP [cytosol] + 0.000223 FAD [cytosol] + 0.006715 Fe2+ [cytosol] + 0.007808 Iron (Fe3+) [cytosol] + 0.26316 L-Glutamine [cytosol] + 0.26316 L-Glutamate [cytosol] + 0.612638 Glycine [cytosol] + 0.215096 GTP [cytosol] + 48.6015 H2O [cytosol] + 0.094738 L-Histidine [cytosol] + 0.290529 L-Isoleucine [cytosol] + 0.195193 Potassium [cytosol] + 0.019456 KDO(2)-lipid IV(A) [extracellular space] + 0.450531 L-Leucine [cytosol] + 0.343161 L-Lysine [cytosol] + 0.153686 L-Methionine [cytosol] + 0.008675 Magnesium [cytosol] + 0.000223 5,10-Methylenetetrahydrofolate [cytosol] + 0.000691 Manganese [cytosol] + 7e-06 Molybdate [cytosol] + 0.013894 Two disacharide linked murein units, pentapeptide crosslinked tetrapeptide (A2pm->D-ala) (middle of chain) [periplasm] + 0.001831 NAD+ [cytosol] + 0.000447 NADP+ [cytosol] + 0.013013 Ammonium [cytosol] + 0.000323 Nickel [cytosol] + 0.017868 Phosphatidylethanolamine (dihexadecanoyl, n-C16:0) [cytosol] + 0.045946 Phosphatidylethanolamine (dihexadecanoyl, n-C16:0) [periplasm] + 0.054154 Phosphatidylethanolamine (dihexadec-9enoyl, n-C16:1) [cytosol] + 0.02106 Phosphatidylethanolamine (dihexadec-9enoyl, n-C16:1) [periplasm] + 0.185265 L-Phenylalanine [cytosol] + 0.000223 Protoheme [cytosol] + 0.221055 L-Proline [cytosol] + 0.000223 Pyridoxal 5'-phosphate [cytosol] + 0.000223 Riboflavin [cytosol] + 0.215792 L-Serine [cytosol] + 0.000223 Siroheme [cytosol] + 0.004338 Sulfate [cytosol] + 0.000223 5,6,7,8-Tetrahydrofolate [cytosol] + 0.000223 Thiamine diphosphate [cytosol] + 0.253687 L-Threonine [cytosol] + 0.056843 L-Tryptophan [cytosol] + 0.137896 L-Tyrosine [cytosol] + 5.5e-05 Undecaprenyl diphosphate [cytosol] + 0.144104 UTP [cytosol] + 0.423162 L-Valine [cytosol] + 0.000341 Zinc [cytosol] -> 53.95 ADP [cytosol] + 53.95 H+ [cytosol] + 53.9457 Phosphate [cytosol] + 0.773903 Diphosphate [cytosol]

3. ATP maintenance requirement (ATPM), EC 3.6.1.5, 3.6.3.34, 3.6.3.20, 3.6.3.53, 3.6.3.8, 3.6.3.32, 3.6.4.12, 3.6.3.48, 3.6.3.40, 3.6.3.9, 3.6.3.23, 3.6.3.22, 3.6.3.54, 3.6.3.1, 3.6.1.8, 3.6.3.29, 3.6.3.17, 3.6.3.50, 3.6.3.39, 3.6.3.19, 3.6.3.4, 3.6.3.35, 3.6.3.16, 3.6.4.4, 3.6.3.37, 3.6.4.8, 3.6.3.31, 3.6.3.6, 3.6.4.5, 3.6.3.52, 3.6.3.2, 3.6.3.14, 3.6.3.51, 3.6.3.25, 3.6.3.38, 3.6.3.33, 3.6.3.43, 3.6.4.10, 3.6.4.13, 3.6.3.3, 3.6.3.10, 3.6.3.24, 3.6.3.44, 3.6.3.15, 3.6.3.5, 3.6.1.3, 3.6.1.15, 3.6.4.2, 3.6.4.3, 3.6.3.42, 3.6.3.11, 3.6.3.28, 3.6.3.30, 3.6.4.1, 3.6.4.11, 3.6.3.47, 3.6.4.6, 3.6.3.36, 3.6.3.21, 3.6.3.12, 3.6.3.18, 3.6.3.26, 3.6.3.27, 3.6.3.7, 3.6.4.9, 3.6.4.7, 3.6.3.46, 3.6.3.41, 3.6.3.49
   ATP + H2O -> ADP + H+ + Phosphate  (cytosol)

4. Nucleoside-triphosphatase (ATP) (NTP1), EC 3.6.1.5, 3.6.3.34, 3.6.3.20, 3.6.3.53, 3.6.3.8, 3.6.3.32, 3.6.4.12, 3.6.3.48, 3.6.3.40, 3.6.3.9, 3.6.3.23, 3.6.3.22, 3.6.3.54, 3.6.3.1, 3.6.1.8, 3.6.3.29, 3.6.3.17, 3.6.3.50, 3.6.3.39, 3.6.3.19, 3.6.3.4, 3.6.3.35, 3.6.3.16, 3.6.4.4, 3.6.3.37, 3.6.4.8, 3.6.3.31, 3.6.3.6, 3.6.4.5, 3.6.3.52, 3.6.3.2, 3.6.3.14, 3.6.3.51, 3.6.3.25, 3.6.3.38, 3.6.3.33, 3.6.3.43, 3.6.4.10, 3.6.4.13, 3.6.3.3, 3.6.3.10, 3.6.3.24, 3.6.3.44, 3.6.3.15, 3.6.3.5, 3.6.1.3, 3.6.1.15, 3.6.4.2, 3.6.4.3, 3.6.3.42, 3.6.3.11, 3.6.3.28, 3.6.3.30, 3.6.4.1, 3.6.4.11, 3.6.3.47, 3.6.4.6, 3.6.3.36, 3.6.3.21, 3.6.3.12, 3.6.3.18, 3.6.3.26, 3.6.3.27, 3.6.3.7, 3.6.4.9, 3.6.4.7, 3.6.3.46, 3.6.3.41, 3.6.3.49
   ATP + H2O -> ADP + H+ + Phosphate  (cytosol)
   Genes: hscC or rsgA

Genes: hscC, rsgA